A KEGG ortholog group

## Pathways
* Cell cycle - Caulobacter (map04112)

This ortholog is holdfast attachment protein HfaB.
KEGG ortholog K13586
Symbol: hfaB

## Cross-references
* COG: COG1462

## References
* Skerker JM and Laub MT. Cell-cycle progression and the generation of asymmetry in Caulobacter crescentus. Nat Rev Microbiol 2:325-37 (2004) PMID:15031731 [Caulobacter]
* Hardy GG et al. A localized multimeric anchor attaches the Caulobacter holdfast to the cell pole. Mol Microbiol 76:409-27 (2010) doi:10.1111/j.1365-2958.2010.07106.x
